# lkh1

Organism: Schizosaccharomyces pombe
Source: Gene Ontology annotations (PomBase)

Targets (9):
- csx1 (SPAC17A2.09c), RNA-binding protein Csx1: target of protein kinase activity, direct assay, during or as part of cellular response to oxidative stress, PMID 17612531
- lkh1 (SPAC1D4.11c), dual-specificity: target of protein kinase activity, direct assay, PMID 17612531; target of protein kinase activity, direct assay, PMID 20200159
- tup11 (SPAC18B11.10), transcriptional corepressor Tup11: target of protein kinase activity, direct assay, PMID 20200159; target of protein serine/threonine kinase activity, mutant phenotype, PMID 20200159
- tup12 (SPAC630.14c), transcriptional corepressor Tup12: target of protein kinase activity, direct assay, PMID 20200159
- srp1 (SPBC11C11.08), pre-mRNA-splicing factor srp1: target of protein serine/threonine kinase activity, mutant phenotype, PMID 17362205
- rum1 (SPBC32F12.09), CDK inhibitor Rum1: target of protein serine/threonine kinase activity, direct assay, during or as part of negative regulation of G1/S transition of mitotic cell cycle, PMID 23376070
- rsd1 (SPAC19G12.07c), RNA-binding protein Rsd1: target of protein serine/threonine kinase activity, experiment, PMID 26167880
- prp10 (SPAC27F1.09c), U2 snRNP-associated protein SF3B1: target of protein serine/threonine kinase activity, experiment, PMID 26167880
- sce3 (SPBC18H10.04c), translation initiation factor: target of protein serine/threonine kinase activity, experiment, PMID 26167880

Regulator gene: SPAC1D4.11c, dual-specificity
